Curated chemical-gene interactions, Comparative Toxicogenomics Database
Organism: Rattus norvegicus

The compound results in decreased expression of mRNA:
- Calca (PMID 14715155)

The compound binds to protein:
- Htr1b (PMID 11888550)

Interactions in context:
- [Naproxen co-treated with the compound] inhibits the reaction [Capsaicin affects the expression of BDNF protein] (PMID 22150557)
- the compound inhibits the reaction [Capsaicin affects the expression of BDNF protein] (PMID 22150557)
- 3-(3-(dimethylamino)propyl)-4-hydroxy-N-(4-(4-pyridinyl)phenyl)benzamide inhibits the reaction [the compound results in decreased expression of CALCA mRNA] (PMID 14715155)
- GR 127935 inhibits the reaction [the compound results in decreased expression of CALCA mRNA] (PMID 14715155)
- isamoltane inhibits the reaction [the compound results in decreased expression of CALCA mRNA] (PMID 14715155)
- the compound inhibits the reaction [MAP2K1 protein results in increased expression of CALCA mRNA] (PMID 12574409)
- the compound inhibits the reaction [NGF protein results in increased expression of CALCA mRNA] (PMID 12574409)
- [the compound results in increased abundance of Calcium] inhibits the reaction [MAP2K1 protein results in increased expression of CALCA mRNA] (PMID 12574409)
- the compound inhibits the reaction [Vincristine results in increased expression of CASP3 mRNA] (PMID 29958920)
- the compound inhibits the reaction [Vincristine results in increased expression of CASP3 protein] (PMID 29958920)
- [Naproxen co-treated with the compound] inhibits the reaction [Capsaicin results in increased expression of CCL2 protein] (PMID 22150557)
- the compound affects the reaction [Capsaicin results in increased expression of CCL2 protein] (PMID 22150557)
- [Naproxen co-treated with the compound] inhibits the reaction [Capsaicin results in increased expression of CCL20 protein] (PMID 22150557)
- the compound inhibits the reaction [Capsaicin results in increased expression of CCL20 protein] (PMID 22150557)
- [Naproxen co-treated with the compound] inhibits the reaction [Capsaicin results in increased expression of CCL22 protein] (PMID 22150557)
- the compound inhibits the reaction [Capsaicin results in increased expression of CCL22 protein] (PMID 22150557)
- [Naproxen co-treated with the compound] inhibits the reaction [Capsaicin results in increased expression of CCL3 protein] (PMID 22150557)
- the compound inhibits the reaction [Capsaicin results in increased expression of CCL3 protein] (PMID 22150557)
- [Naproxen co-treated with the compound] inhibits the reaction [Capsaicin results in increased expression of CCR4 protein] (PMID 22150557)
- the compound inhibits the reaction [Capsaicin results in increased expression of CCR4 protein] (PMID 22150557)
- [Naproxen co-treated with the compound] affects the reaction [Capsaicin results in increased expression of CD80 protein] (PMID 22150557)
- the compound affects the reaction [Capsaicin results in increased expression of CD80 protein] (PMID 22150557)
- [Naproxen co-treated with the compound] inhibits the reaction [Capsaicin results in increased expression of CILK1 protein] (PMID 22150557)
- the compound inhibits the reaction [Capsaicin results in increased expression of CILK1 protein] (PMID 22150557)
- [Naproxen co-treated with the compound] inhibits the reaction [Capsaicin results in increased expression of CNTF protein] (PMID 22150557)
- the compound inhibits the reaction [Capsaicin results in increased expression of CNTF protein] (PMID 22150557)
- [Naproxen co-treated with the compound] inhibits the reaction [Capsaicin results in increased expression of CNTFR protein] (PMID 22150557)
- the compound inhibits the reaction [Capsaicin results in increased expression of CNTFR protein] (PMID 22150557)
- [Naproxen co-treated with the compound] inhibits the reaction [Capsaicin results in increased expression of CSF2 protein] (PMID 22150557)
- the compound inhibits the reaction [Capsaicin results in increased expression of CSF2 protein] (PMID 22150557)
- [Naproxen co-treated with the compound] inhibits the reaction [Capsaicin results in increased expression of CTNNB1 protein] (PMID 22150557)
- the compound inhibits the reaction [Capsaicin results in increased expression of CTNNB1 protein] (PMID 22150557)
- [Naproxen co-treated with the compound] inhibits the reaction [Capsaicin affects the expression of CX3CL1 protein] (PMID 22150557)
- the compound inhibits the reaction [Capsaicin affects the expression of CX3CL1 protein] (PMID 22150557)
- [Naproxen co-treated with the compound] inhibits the reaction [Capsaicin results in increased expression of CXCL10 protein] (PMID 22150557)
- the compound inhibits the reaction [Capsaicin results in increased expression of CXCL10 protein] (PMID 22150557)
- [Naproxen co-treated with the compound] inhibits the reaction [Capsaicin results in increased expression of CXCL2 protein] (PMID 22150557)
- the compound inhibits the reaction [Capsaicin results in increased expression of CXCL2 protein] (PMID 22150557)
- [Naproxen co-treated with the compound] inhibits the reaction [Capsaicin results in increased expression of CXCL5 protein] (PMID 22150557)
- the compound inhibits the reaction [Capsaicin results in increased expression of CXCL5 protein] (PMID 22150557)
- [Naproxen co-treated with the compound] inhibits the reaction [Capsaicin results in increased expression of CXCR4 protein] (PMID 22150557)
- the compound inhibits the reaction [Capsaicin results in increased expression of CXCR4 protein] (PMID 22150557)
- [Naproxen co-treated with the compound] inhibits the reaction [Capsaicin results in increased expression of ERRFI1 protein] (PMID 22150557)
- the compound inhibits the reaction [Capsaicin results in increased expression of ERRFI1 protein] (PMID 22150557)
- [Naproxen co-treated with the compound] inhibits the reaction [Capsaicin results in increased expression of FADD protein] (PMID 22150557)
- the compound inhibits the reaction [Capsaicin results in increased expression of FADD protein] (PMID 22150557)
- [Naproxen co-treated with the compound] inhibits the reaction [Capsaicin results in increased expression of FAS protein] (PMID 22150557)
- the compound inhibits the reaction [Capsaicin results in increased expression of FAS protein] (PMID 22150557)
- [Naproxen co-treated with the compound] inhibits the reaction [Capsaicin results in increased expression of FASLG protein] (PMID 22150557)
- the compound inhibits the reaction [Capsaicin results in increased expression of FASLG protein] (PMID 22150557)
- [Naproxen co-treated with the compound] inhibits the reaction [Capsaicin affects the expression of FGFBP1 protein] (PMID 22150557)
- the compound inhibits the reaction [Capsaicin affects the expression of FGFBP1 protein] (PMID 22150557)
- [Naproxen co-treated with the compound] inhibits the reaction [Capsaicin results in increased expression of FGL1 protein] (PMID 22150557)
- the compound inhibits the reaction [Capsaicin results in increased expression of FGL1 protein] (PMID 22150557)
- [Naproxen co-treated with the compound] inhibits the reaction [Capsaicin results in increased expression of FSTL1 protein] (PMID 22150557)
- the compound inhibits the reaction [Capsaicin results in increased expression of FSTL1 protein] (PMID 22150557)
- [Naproxen co-treated with the compound] inhibits the reaction [Capsaicin affects the expression of GFRA1 protein] (PMID 22150557)
- the compound inhibits the reaction [Capsaicin affects the expression of GFRA1 protein] (PMID 22150557)
- [Naproxen co-treated with the compound] inhibits the reaction [Capsaicin affects the expression of GFRA2 protein] (PMID 22150557)
- the compound inhibits the reaction [Capsaicin affects the expression of GFRA2 protein] (PMID 22150557)
- [Naproxen co-treated with the compound] inhibits the reaction [Capsaicin results in increased expression of GH1 protein] (PMID 22150557)
- the compound inhibits the reaction [Capsaicin results in increased expression of GH1 protein] (PMID 22150557)
- [Naproxen co-treated with the compound] inhibits the reaction [Capsaicin results in increased expression of GHR protein] (PMID 22150557)
- the compound inhibits the reaction [Capsaicin results in increased expression of GHR protein] (PMID 22150557)
- [Naproxen co-treated with the compound] inhibits the reaction [Capsaicin results in increased expression of HCRT protein] (PMID 22150557)
- the compound inhibits the reaction [Capsaicin results in increased expression of HCRT protein] (PMID 22150557)
- the compound binds to and results in increased activity of HTR1B protein (PMID 11301495)
- the compound binds to and results in increased activity of HTR1D protein (PMID 11301495)
- [Naproxen co-treated with the compound] inhibits the reaction [Capsaicin affects the expression of IDE protein] (PMID 22150557)
- the compound inhibits the reaction [Capsaicin affects the expression of IDE protein] (PMID 22150557)
- [Naproxen co-treated with the compound] inhibits the reaction [Capsaicin results in decreased expression of IFNG protein] (PMID 22150557)
- the compound inhibits the reaction [Capsaicin results in decreased expression of IFNG protein] (PMID 22150557)
- [Naproxen co-treated with the compound] inhibits the reaction [Capsaicin results in increased expression of IL10 protein] (PMID 22150557)
- the compound inhibits the reaction [Capsaicin results in increased expression of IL10 protein] (PMID 22150557)
- [Naproxen co-treated with the compound] inhibits the reaction [Capsaicin results in increased expression of IL13 protein] (PMID 22150557)
- the compound inhibits the reaction [Capsaicin results in increased expression of IL13 protein] (PMID 22150557)
- [Naproxen co-treated with the compound] inhibits the reaction [Capsaicin results in decreased expression of IL1A protein] (PMID 22150557)
- the compound inhibits the reaction [Capsaicin results in decreased expression of IL1A protein] (PMID 22150557)
- [Naproxen co-treated with the compound] inhibits the reaction [Capsaicin affects the expression of IL1B protein] (PMID 22150557)
- the compound inhibits the reaction [Capsaicin affects the expression of IL1B protein] (PMID 22150557)
- the compound inhibits the reaction [Vincristine results in increased expression of IL1B mRNA] (PMID 29958920)
- [Naproxen co-treated with the compound] inhibits the reaction [Capsaicin results in increased expression of IL2 protein] (PMID 22150557)
- the compound inhibits the reaction [Capsaicin results in increased expression of IL2 protein] (PMID 22150557)
- [Naproxen co-treated with the compound] inhibits the reaction [Capsaicin affects the expression of IL3 protein] (PMID 22150557)
- the compound inhibits the reaction [Capsaicin affects the expression of IL3 protein] (PMID 22150557)
- [Naproxen co-treated with the compound] inhibits the reaction [Capsaicin results in increased expression of IL4 protein] (PMID 22150557)
- the compound inhibits the reaction [Capsaicin results in increased expression of IL4 protein] (PMID 22150557)
- [Naproxen co-treated with the compound] inhibits the reaction [Capsaicin results in increased expression of IL5 protein] (PMID 22150557)
- the compound inhibits the reaction [Capsaicin results in increased expression of IL5 protein] (PMID 22150557)
- [Naproxen co-treated with the compound] inhibits the reaction [Capsaicin results in increased expression of IL6 protein] (PMID 22150557)
- the compound inhibits the reaction [Capsaicin results in increased expression of IL6 protein] (PMID 22150557)
- the compound inhibits the reaction [Capsaicin results in increased expression of INHBA protein] (PMID 22150557)
- [Naproxen co-treated with the compound] inhibits the reaction [Capsaicin results in increased expression of INS1 protein] (PMID 22150557)
- the compound inhibits the reaction [Capsaicin results in increased expression of INS1 protein] (PMID 22150557)
- [Naproxen co-treated with the compound] inhibits the reaction [Capsaicin results in increased expression of LEP protein] (PMID 22150557)
- the compound inhibits the reaction [Capsaicin results in increased expression of LEP protein] (PMID 22150557)
- [Naproxen co-treated with the compound] inhibits the reaction [Capsaicin results in increased expression of MIF protein] (PMID 22150557)
- the compound inhibits the reaction [Capsaicin results in increased expression of MIF protein] (PMID 22150557)
- [Naproxen co-treated with the compound] inhibits the reaction [Capsaicin results in increased expression of MMP13 protein] (PMID 22150557)
- the compound inhibits the reaction [Capsaicin results in increased expression of MMP13 protein] (PMID 22150557)
- [Naproxen co-treated with the compound] inhibits the reaction [Capsaicin results in increased expression of MMP2 protein] (PMID 22150557)
- the compound inhibits the reaction [Capsaicin results in increased expression of MMP2 protein] (PMID 22150557)
- [Naproxen co-treated with the compound] inhibits the reaction [Capsaicin results in increased expression of MUSK protein] (PMID 22150557)
- the compound inhibits the reaction [Capsaicin results in increased expression of MUSK protein] (PMID 22150557)
- [Naproxen co-treated with the compound] inhibits the reaction [Capsaicin results in increased expression of NGF protein] (PMID 22150557)
- the compound inhibits the reaction [Capsaicin results in increased expression of NGF protein] (PMID 22150557)
- [Naproxen co-treated with the compound] inhibits the reaction [Capsaicin results in increased expression of NGFR protein] (PMID 22150557)
- the compound inhibits the reaction [Capsaicin results in increased expression of NGFR protein] (PMID 22150557)
- the compound inhibits the reaction [Nitroglycerin results in increased expression of NOS1 protein] (PMID 14510930)
- [Naproxen co-treated with the compound] inhibits the reaction [Capsaicin results in increased expression of NRP1 protein] (PMID 22150557)
- the compound inhibits the reaction [Capsaicin results in increased expression of NRP1 protein] (PMID 22150557)
- [Naproxen co-treated with the compound] inhibits the reaction [Capsaicin results in increased expression of PDGFA protein] (PMID 22150557)
- the compound inhibits the reaction [Capsaicin results in increased expression of PDGFA protein] (PMID 22150557)
- [Naproxen co-treated with the compound] inhibits the reaction [Capsaicin affects the expression of PLIN2 protein] (PMID 22150557)
- the compound inhibits the reaction [Capsaicin affects the expression of PLIN2 protein] (PMID 22150557)
- [Naproxen co-treated with the compound] inhibits the reaction [Capsaicin results in increased expression of POMC protein] (PMID 22150557)
- the compound inhibits the reaction [Capsaicin results in increased expression of POMC protein] (PMID 22150557)
- [Naproxen co-treated with the compound] inhibits the reaction [Capsaicin results in increased expression of PRKAA1 protein] (PMID 22150557)
- the compound inhibits the reaction [Capsaicin results in increased expression of PRKAA1 protein] (PMID 22150557)
- [Naproxen co-treated with the compound] inhibits the reaction [Capsaicin results in increased expression of PRLR protein] (PMID 22150557)
- the compound affects the reaction [Capsaicin results in increased expression of PRLR protein] (PMID 22150557)
- [Naproxen co-treated with the compound] inhibits the reaction [Capsaicin results in increased expression of PROK1 protein] (PMID 22150557)
- the compound inhibits the reaction [Capsaicin results in increased expression of PROK1 protein] (PMID 22150557)
- the compound inhibits the reaction [Vincristine results in increased phosphorylation of RELA protein] (PMID 29958920)
- [Naproxen co-treated with the compound] inhibits the reaction [Capsaicin results in increased expression of RETN protein] (PMID 22150557)
- the compound inhibits the reaction [Capsaicin results in increased expression of RETN protein] (PMID 22150557)
- [Naproxen co-treated with the compound] inhibits the reaction [Capsaicin results in increased expression of RETNLB protein] (PMID 22150557)
- the compound inhibits the reaction [Capsaicin results in increased expression of RETNLB protein] (PMID 22150557)
- [Naproxen co-treated with the compound] inhibits the reaction [Capsaicin results in increased expression of SELE protein] (PMID 22150557)
- the compound inhibits the reaction [Capsaicin results in increased expression of SELE protein] (PMID 22150557)
- [Naproxen co-treated with the compound] inhibits the reaction [Capsaicin results in increased expression of SELL protein] (PMID 22150557)
- the compound inhibits the reaction [Capsaicin results in increased expression of SELL protein] (PMID 22150557)
- [Naproxen co-treated with the compound] inhibits the reaction [Capsaicin results in increased expression of SPP1 protein] (PMID 22150557)
- the compound promotes the reaction [Capsaicin results in increased expression of SPP1 protein] (PMID 22150557)
- [Naproxen co-treated with the compound] inhibits the reaction [Capsaicin results in increased expression of TAL1 protein] (PMID 22150557)
- the compound inhibits the reaction [Capsaicin results in increased expression of TAL1 protein] (PMID 22150557)
- [Naproxen co-treated with the compound] inhibits the reaction [Capsaicin results in increased expression of TEK protein] (PMID 22150557)
- the compound inhibits the reaction [Capsaicin results in increased expression of TEK protein] (PMID 22150557)
- [Naproxen co-treated with the compound] inhibits the reaction [Capsaicin results in increased expression of TGFB1 protein] (PMID 22150557)
- the compound inhibits the reaction [Capsaicin results in increased expression of TGFB1 protein] (PMID 22150557)
- [Naproxen co-treated with the compound] inhibits the reaction [Capsaicin results in increased expression of TGFB2 protein] (PMID 22150557)
- the compound inhibits the reaction [Capsaicin results in increased expression of TGFB2 protein] (PMID 22150557)
- [Naproxen co-treated with the compound] inhibits the reaction [Capsaicin results in increased expression of TGFB3 protein] (PMID 22150557)
- the compound inhibits the reaction [Capsaicin results in increased expression of TGFB3 protein] (PMID 22150557)
- [Naproxen co-treated with the compound] inhibits the reaction [Capsaicin results in increased expression of TIMP1 protein] (PMID 22150557)
- the compound inhibits the reaction [Capsaicin results in increased expression of TIMP1 protein] (PMID 22150557)
- [Naproxen co-treated with the compound] inhibits the reaction [Capsaicin results in increased expression of TIMP2 protein] (PMID 22150557)
- the compound inhibits the reaction [Capsaicin results in increased expression of TIMP2 protein] (PMID 22150557)
- [Naproxen co-treated with the compound] inhibits the reaction [Capsaicin results in increased expression of TIMP3 protein] (PMID 22150557)
- the compound inhibits the reaction [Capsaicin results in increased expression of TIMP3 protein] (PMID 22150557)
- [Naproxen co-treated with the compound] inhibits the reaction [Capsaicin results in increased expression of TLR4 protein] (PMID 22150557)
- the compound inhibits the reaction [Capsaicin results in increased expression of TLR4 protein] (PMID 22150557)
- [Naproxen co-treated with the compound] inhibits the reaction [Capsaicin results in increased expression of TNF protein] (PMID 22150557)
- the compound inhibits the reaction [Capsaicin results in increased expression of TNF protein] (PMID 22150557)
- the compound inhibits the reaction [Vincristine results in increased expression of TNF mRNA] (PMID 29958920)
- [Naproxen co-treated with the compound] inhibits the reaction [Capsaicin affects the expression of TNFRSF19 protein] (PMID 22150557)
- the compound inhibits the reaction [Capsaicin affects the expression of TNFRSF19 protein] (PMID 22150557)
- [Naproxen co-treated with the compound] inhibits the reaction [Capsaicin results in increased expression of TNFSF10 protein] (PMID 22150557)
- the compound inhibits the reaction [Capsaicin results in increased expression of TNFSF10 protein] (PMID 22150557)
- [Naproxen co-treated with the compound] inhibits the reaction [Capsaicin results in increased expression of VCAM1 protein] (PMID 22150557)
- the compound inhibits the reaction [Capsaicin results in increased expression of VCAM1 protein] (PMID 22150557)
- [Naproxen co-treated with the compound] inhibits the reaction [Capsaicin results in increased expression of VEGFA protein] (PMID 22150557)
- the compound affects the reaction [Capsaicin results in increased expression of VEGFA protein] (PMID 22150557)

Effects on cell and tissue processes:
- the compound inhibits the reaction [Vincristine affects behavioral response to pain], in Tail (PMID 29958920)
- the compound results in decreased excitatory postsynaptic potential, in Periaqueductal Gray, Neurons (PMID 19014464)
- the compound inhibits the reaction [Vincristine results in decreased inflammatory response], in Sciatic Nerve (PMID 29958920)
- [2-(((3-(morpholinylmethyl)-2H-chromen-8-yl)oxy)methyl)morpholine co-treated with BRL 15572] inhibits the reaction [the compound results in decreased inhibitory postsynaptic potential], in Periaqueductal Gray, Neurons (PMID 19014464)
- the compound results in decreased inhibitory postsynaptic potential, in Periaqueductal Gray, Neurons (PMID 19014464)
- the compound inhibits the reaction [Vincristine results in decreased myelination], in Sciatic Nerve (PMID 29958920)
- the compound affects the reaction [AGT protein modified form affects regulation of blood pressure], in Cardiovascular System (PMID 20729756)
- the compound affects the reaction [Nitroprusside affects regulation of blood pressure], in Cardiovascular System (PMID 20729756)
- the compound results in decreased vasodilation, in Peripheral Nerves (PMID 8290056)
- the compound results in decreased vasodilation, in Meningeal Arteries (PMID 9209774)

Compound: Sumatriptan (MeSH D018170)
